Curated chemical-gene interactions, Comparative Toxicogenomics Database
Organism: Mus musculus

The compound results in increased expression of mRNA:
- Il1b, Il6 (PMID 20020846)

The compound results in decreased activity of protein:
- Cat (PMID 20020846)

The compound results in increased activity of protein:
- Gpt (PMID 20020846)

Effects on cell and tissue processes:
- the compound affects glutathione metabolic process, in Liver (PMID 20020846)
- [the compound affects glutathione metabolic process] which results in decreased abundance of Glutathione, in Liver (PMID 20020846)
- the compound results in decreased glutathione peroxidase activity, in Liver (PMID 20020846)
- the compound results in increased L-aspartate:2-oxoglutarate aminotransferase activity, in Serum (PMID 20020846)
- the compound results in increased lipid oxidation, in Liver (PMID 20020846)
- [the compound results in increased lipid oxidation] which results in increased abundance of Malondialdehyde, in Liver (PMID 20020846)
- the compound affects nitric oxide metabolic process, in Liver (PMID 20020846)
- [the compound affects nitric oxide metabolic process] which results in increased abundance of Nitric Oxide, in Liver (PMID 20020846)
- the compound results in decreased superoxide dismutase activity, in Liver (PMID 20020846)

Compound: 1,1-diphenyl-2-picrylhydrazyl (MeSH C004931)
